SynGO synapse annotation of Rpl35
Organism: Mus musculus
Type: Gene Ontology causal activity model
Rationale: 14/5/2018 Pim rule: NAS_CPLX_2 rationale: Polyribosomes are present in dendritic spines (PMID:12165474, electron microscopy). The ribosome is the central holoenzyme in the process of "translation (GO:0006412)". RL35 is a generally accepted constituent of the ribosome that together with other ribosomal subunits contributes to the intrinsic activity of the ribosomal complex.. No functions of RL35 are known independent from the ribosomal complex. Inference to term "translation (GO:0006412)" occurs_in "postsynapse (GO:0098794:)" is trivial. C_ref CC: PMID:12165474 (dendritic spine head) P_inf CC: SynGO ID #3167 P_inf CC additional: - Bayes et al.(2012), PMID:23071613, TableS1, prep:psd - Distler et al.(2014), PMID:25211037, Table S1, prep:synapse Complex membership: v protein is a fixed member of the 60S ribosomal subunit complex. - Shown in crystal structure (PMID:28138070, see Fig.1, name: ul29) - GO annotations to "structural constituent of ribosome (GO:0003735)" (ISO and IEA). Experimental description: "In-depth protein profiling of the postsynaptic density from mouse hippocampus using data-independent acquisition proteomics."

Annotated activities:
1. activity of Rpl35 [PMID 25211037]
   part of: translation at postsynapse [PMID 25211037]

Gene products: Rpl35